Thermodynamics of the reactions of adenylate kinase (EC 2.7.4.3), NIST TECRDB

2 dADP(aq) = dAMP(aq) + dATP(aq)
  Su S.; Russell P.J. Jr.; J. Biol. Chem.; 243 3826 (1968). Method: paper chromatography and spectrophotometry. Buffer: Tris (0.016 mol dm-3) + HCl.
  - K' 0.83, T 303.15 K, pH 7, pMg 2.09, rating B
  - K' 0.27, T 303.15 K, pH 7, pMg 1.19, rating B
  - K' 0.306, T 303.15 K, pH 7, pMg 1.49, rating B
  - K' 0.563, T 303.15 K, pH 7, pMg 1.8, rating B
2 ADP(aq) = AMP(aq) + ATP(aq)
  Kalckar H.M.; J. Biol. Chem.; 148 127 (1943). Method: spectrophotometry.
  - K' 0.3, T 303.15 K, pH 7.5, rating C
2 ADP(aq) = AMP(aq) + ATP(aq)
  Green I.; Brown J.R.C.; Mommaerts W.F.H.M.; J. Biol. Chem.; 205 493 (1953). Method: chromatography.
  - K' 0.45, T 300.15 K, pH 6.7, rating C
2 ADP(aq) = AMP(aq) + ATP(aq)
  De Weer P.; Lowe A.G.; J. Biol. Chem.; 248 2829 (1973). Method: spectrophotometry. Buffer: triethanolamine.
  - K' 0.321, T 288.15 K, pH 7.25, pMg 1.7, rating B
  - K' 0.588, T 288.15 K, pH 7.25, pMg 2.15, rating B
  - K' 0.549, T 288.15 K, pH 7.25, pMg 2.2, rating B
  - K' 0.971, T 288.15 K, pH 7.25, pMg 2.67, rating B
  - K' 0.877, T 288.15 K, pH 7.25, pMg 2.8, rating B
  - K' 1.24, T 288.15 K, pH 7.25, pMg 2.8, rating B
  - K' 1.27, T 288.15 K, pH 7.25, pMg 2.93, rating B
  - K' 1.45, T 288.15 K, pH 7.25, pMg 3.5, rating B
  - K' 1.14, T 288.15 K, pH 7.25, pMg 3.78, rating B
  - K' 0.82, T 288.15 K, pH 7.25, pMg 4.1, rating B
  - K' 0.694, T 288.15 K, pH 7.25, pMg 4.35, rating B
  - K' 0.341, T 288.15 K, pH 7.25, pMg 5.15, rating B
  - K' 0.461, T 288.15 K, pH 7.25, pMg 5.28, rating B
  - K' 0.478, T 288.15 K, pH 7.25, pMg 5.45, rating B
  - K' 0.461, T 288.15 K, pH 7.25, pMg 6.25, rating B
  - K' 0.444, T 288.15 K, pH 7.25, pMg 6.4, rating B
  - K' 0.469, T 288.15 K, pH 7.25, pMg 6.75, rating B
  - K' 0.444, T 288.15 K, pH 7.25, pMg 6.8, rating B
  - K' 0.422, T 288.15 K, pH 7.25, pMg 7.25, rating B
  - K' 1.23, T 288.15 K, pH 7.25, pMg 3.5, rating B
  - K' 0.488, T 288.15 K, pH 7.25, pMg 5.4, rating B
  - K' 0.935, T 288.15 K, pH 7.25, pMg 2.68, rating B
  - K' 0.38, T 288.15 K, pH 7.25, pMg 1.9, rating B
  - K' 0.521, T 288.15 K, pH 7.25, pMg 4.9, rating B
  - K' 0.444, T 288.15 K, pH 7.25, pMg 6.45, rating B
  - K' 0.518, T 288.15 K, pH 7.25, pMg 6.7, rating B
  - K' 0.352, T 288.15 K, pH 7.25, pMg 1.85, rating B
  - K' 1.37, T 288.15 K, pH 7.25, pMg 3.3, rating B
  - K' 0.562, T 288.15 K, pH 7.25, pMg 4.8, rating B
  - K' 0.452, T 288.15 K, pH 7.25, pMg 7.4, rating B
  - K' 0.794, T 288.15 K, pH 7.25, pMg 4, rating B
  - K' 0.794, T 288.15 K, pH 7.25, pMg 4.15, rating B
  - K' 1.41, T 288.15 K, pH 7.25, pMg 3.12, rating B
  - K' 0.383, T 288.15 K, pH 7.25, pMg 2.25, rating B
  - K' 0.518, T 288.15 K, pH 7.25, pMg 5.3, rating B
  - K' 0.617, T 288.15 K, pH 7.25, pMg 2.3, rating B
  - K' 0.461, T 288.15 K, pH 7.25, pMg 6.35, rating B
  - K' 0.317, T 288.15 K, pH 7.25, pMg 1.65, rating B
  - K' 0.472, T 288.15 K, pH 7.25, pMg 5, rating B
  - K' 0.483, T 288.15 K, pH 7.25, pMg 6.6, rating B
2 ADP(aq) = AMP(aq) + ATP(aq)
  Siekevitz P.; Potter V.R.; J. Biol. Chem.; 200 187 (1953). Method: spectrophotometry.
  - K' 1, T 303.15 K, rating C
2 ADP(aq) = AMP(aq) + ATP(aq)
  Ramotar K.; Pickard M.A.; Can. J. Microbiol.; 27 1053 (1981). Method: radioactivity. Buffer: Tris (0.075 mol dm-3) + HCl.
  - K' 1.09, T 303.15 K, pH 7.4, rating C
2 ADP(aq) = AMP(aq) + ATP(aq)
  Markland F.S.; Wadkins C.L.; J. Biol. Chem.; 241 4136 (1966). Method: electrophoresis and spectrophotometry. Buffer: Tris acetate (0.040 mol dm-3).
  - K' 0.81, T 303.15 K, pH 7.4, rating B
2 ADP(aq) = AMP(aq) + ATP(aq)
  Lawson J.W.R.; Veech R.L.; J. Biol. Chem.; 254 6528 (1979). Method: enzymatic assay; spectrophotometry. Buffer: phosphate (0.0095 mol dm-3 - 0.0097 mol dm-3).
  - K' 0.98, T 310.15 K, pH 6.91, pMg 2.97, I 0.25 M, rating A
  - K' 0.982, T 310.15 K, pH 6.9, pMg 2.97, I 0.25 M, rating A
  - K' 0.964, T 310.15 K, pH 6.89, pMg 2.96, I 0.25 M, rating A
  - K' 0.946, T 310.15 K, pH 6.98, pMg 3.43, I 0.25 M, rating A
  - K' 0.929, T 310.15 K, pH 6.97, pMg 3.42, I 0.25 M, rating A
  - K' 0.899, T 310.15 K, pH 6.99, pMg 3.6, I 0.25 M, rating A
  - K' 1.06, T 310.15 K, pH 6.99, pMg 3.08, I 0.25 M, rating A
  - K' 0.842, T 310.15 K, pH 6.99, pMg 2.71, I 0.25 M, rating A
  - K' 0.38, T 310.15 K, pH 6.99, pMg 2, I 0.25 M, rating A
  - K' 1.014, T 310.15 K, pH 6.99, pMg 3.36, I 0.25 M, rating A
  - K' 0.981, T 310.15 K, pH 6.97, pMg 3.42, I 0.25 M, rating A
  - K' 1.044, T 310.15 K, pH 6.99, pMg 3.18, I 0.25 M, rating A
  - K' 0.708, T 310.15 K, pH 6.99, pMg 4, I 0.25 M, rating A
  - K' 0.572, T 310.15 K, pH 6.99, pMg 2.35, I 0.25 M, rating A
  - K' 0.983, T 310.15 K, pH 6.91, pMg 2.97, I 0.25 M, rating A
  - K' 0.871, T 310.15 K, pH 6.98, pMg 3.44, I 0.25 M, rating A
2 ADP(aq) = AMP(aq) + ATP(aq)
  Langer R.S.; "Enzymatic Regeneration of ATP"; Thesis Massachusetts Institute of Technology (1974). Method: enzymatic assay and spectrophotometry.
  - K' 0.508, T 298.15 K, pH 7.4, pMg 1.41, I 0.266 M, rating A
  - K' 0.357, T 298.15 K, pH 7.4, pMg 1.24, I 0.287 M, rating A
  - K' 0.233, T 298.15 K, pH 7.4, pMg 0.88, I 0.395 M, rating A
  - K' 0.206, T 298.15 K, pH 7.4, pMg 0.63, I 0.541 M, rating A
  - K' 0.186, T 298.15 K, pH 7.4, pMg 0.64, I 0.54 M, rating A
  - K' 0.143, T 298.15 K, pH 7.4, pMg 0.43, I 0.748 M, rating A
  - K' 0.123, T 298.15 K, pH 7.4, pMg 0.01, I 1.65 M, rating A
  - K' 0.112, T 298.15 K, pH 7.4, pMg -0.03, I 3.15 M, rating A
  - K' 0.417, T 298.15 K, pH 8.4, pMg 3.3, I 0.216 M, rating A
  - K' 0.465, T 298.15 K, pH 8.4, pMg 2.69, I 0.208 M, rating A
  - K' 0.49, T 298.15 K, pH 6.4, pMg 2.81, I 0.296 M, rating A
  - K' 0.515, T 298.15 K, pH 6.4, pMg 2.81, I 0.311 M, rating A
  - K' 0.763, T 298.15 K, pH 6.4, pMg 1.96, I 0.283 M, rating A
  - K' 0.671, T 298.15 K, pH 6.4, pMg 1.97, I 0.288 M, rating A
  - K' 0.709, T 298.15 K, pH 6.4, pMg 1.63, I 0.287 M, rating A
  - K' 0.429, T 298.15 K, pH 6.4, pMg 1.12, I 0.343 M, rating A
  - K' 0.459, T 298.15 K, pH 6.4, pMg 1.12, I 0.343 M, rating A
  - K' 0.292, T 298.15 K, pH 6.4, pMg 0.76, I 0.483 M, rating A
  - K' 0.2, T 298.15 K, pH 6.4, pMg 0.43, I 0.777 M, rating A
  - K' 0.541, T 298.15 K, pH 7.4, pMg 2.29, I 0.286 M, rating A
  - K' 0.662, T 298.15 K, pH 7.4, pMg 2.11, I 0.276 M, rating A
  - K' 0.741, T 298.15 K, pH 7.4, pMg 1.98, I 0.272 M, rating A
  - K' 0.725, T 298.15 K, pH 7.4, pMg 1.99, I 0.274 M, rating A
  - K' 0.758, T 298.15 K, pH 7.4, pMg 1.88, I 0.268 M, rating A
  - K' 0.465, T 298.15 K, pH 8.4, pMg 2.69, I 0.214 M, rating A
  - K' 0.568, T 298.15 K, pH 8.4, pMg 2.29, I 0.193 M, rating A
  - K' 0.769, T 298.15 K, pH 8.4, pMg 1.99, I 0.179 M, rating A
  - K' 0.274, T 298.15 K, pH 8.4, pMg 1.13, I 0.216 M, rating A
  - K' 0.167, T 298.15 K, pH 8.4, pMg 0.43, I 0.654 M, rating A
  - K' 0.633, T 298.15 K, pH 7.4, pMg 2.29, I 0.283 M, rating A
  - K' 0.538, T 298.15 K, pH 7.4, pMg 2.29, I 0.281 M, rating A
  - K' 0.735, T 298.15 K, pH 7.4, pMg 1.88, I 0.255 M, rating A
  - K' 0.334, T 298.15 K, pH 7.4, pMg 1.25, I 0.282 M, rating A
  - K' 0.474, T 298.15 K, pH 7.4, pMg 2.69, I 0.16 M, rating A
  - K' 0.488, T 298.15 K, pH 7.4, pMg 1.49, I 0.11 M, rating A
  - K' 0.261, T 298.15 K, pH 7.4, pMg 1.1, I 0.163 M, rating A
  - K' 0.293, T 298.15 K, pH 7.4, pMg 1.13, I 0.172 M, rating A
  - K' 1.54, T 298.15 K, pH 7.4, pMg 3.14, I 0.013 M, rating A
  - K' 1.41, T 298.15 K, pH 7.4, pMg 2.91, I 0.013 M, rating A
  - K' 1.61, T 298.15 K, pH 7.4, pMg 3.13, I 0.012 M, rating A
  - K' 1.25, T 298.15 K, pH 7.4, pMg 2.91, I 0.012 M, rating A
  - K' 0.833, T 298.15 K, pH 7.4, pMg 3.13, I 0.093 M, rating A
  - K' 0.667, T 298.15 K, pH 7.4, pMg 3.13, I 0.093 M, rating A
  - K' 0.781, T 298.15 K, pH 7.4, pMg 2.9, I 0.093 M, rating A
  - K' 0.562, T 298.15 K, pH 7.4, pMg 2.3, rating A
  - K' 0.559, T 298.15 K, pH 7.4, pMg 2.3, rating A
  - K' 0.483, T 298.15 K, pH 7.4, pMg 2.3, rating A
  - K' 0.51, T 298.15 K, pH 7.4, pMg 2, I 0.594 M, rating A
  - K' 0.49, T 298.15 K, pH 7.4, pMg 2, I 0.592 M, rating A
  - K' 0.667, T 298.15 K, pH 7.4, pMg 1.29, I 0.454 M, rating A
  - K' 0.645, T 298.15 K, pH 7.4, pMg 1.29, I 0.461 M, rating A
  - K' 0.322, T 298.15 K, pH 7.4, pMg 0.86, I 0.474 M, rating A
  - K' 0.182, T 298.15 K, pH 7.4, pMg 0.52, I 0.704 M, rating A
  - K' 0.287, T 298.15 K, pH 7.4, pMg 0.64, I 0.723 M, rating A
  - K' 0.595, T 298.15 K, pH 6.4, pMg 2.28, I 0.288 M, rating A
  - K' 0.22, T 298.15 K, pH 6.4, pMg 0.43, I 0.777 M, rating A
  - K' 0.505, T 298.15 K, pH 7.4, pMg 1.42, I 0.268 M, rating A
  - K' 0.121, T 298.15 K, pH 7.4, pMg 0.01, I 1.65 M, rating A
  - K' 1.56, T 298.15 K, pH 7.4, pMg 2.91, I 0.013 M, rating A
  - K' 0.606, T 298.15 K, pH 7.4, pMg 2.3, rating A
  - K' 0.313, T 298.15 K, pH 7.4, pMg 0.86, I 0.472 M, rating A
  - K' 0.508, T 298.15 K, pH 7.4, pMg 0.7, I 1.67 M, rating A
  - K' 0.259, T 298.15 K, pH 6.4, pMg 0.76, I 0.482 M, rating A
  - K' 0.145, T 298.15 K, pH 7.4, pMg 0.43, I 0.748 M, rating A
  - K' 0.87, T 298.15 K, pH 7.4, pMg 1.88, I 0.258 M, rating A
  - K' 1.72, T 298.15 K, pH 7.4, pMg 3.14, I 0.013 M, rating A
  - K' 0.775, T 298.15 K, pH 7.4, pMg 2.9, I 0.093 M, rating A
  - K' 0.348, T 298.15 K, pH 7.4, pMg 1.23, I 0.286 M, rating A
  - K' 0.109, T 298.15 K, pH 7.4, pMg -0.03, I 3.15 M, rating A
  - K' 0.265, T 298.15 K, pH 8.4, pMg 1.13, I 0.216 M, rating A
  - K' 0.444, T 298.15 K, pH 7.4, pMg 2.69, I 0.17 M, rating A
  - K' 1.59, T 298.15 K, pH 7.4, pMg 3.14, I 0.012 M, rating A
  - K' 0.575, T 298.15 K, pH 7.4, pMg 2.3, rating A
  - K' 0.704, T 298.15 K, pH 8.4, pMg 1.99, I 0.183 M, rating A
  - K' 0.513, T 298.15 K, pH 6.4, pMg 2.28, I 0.298 M, rating A
  - K' 0.549, T 298.15 K, pH 7.4, pMg 2.29, I 0.283 M, rating A
  - K' 0.326, T 298.15 K, pH 7.4, pMg 1.25, I 0.282 M, rating A
  - K' 0.758, T 298.15 K, pH 6.4, pMg 1.63, I 0.284 M, rating A
  - K' 0.658, T 298.15 K, pH 7.4, pMg 2.11, I 0.276 M, rating A
  - K' 0.427, T 298.15 K, pH 8.4, pMg 3.3, I 0.227 M, rating A
  - K' 0.153, T 298.15 K, pH 8.4, pMg 0.43, I 0.654 M, rating A
  - K' 0.645, T 298.15 K, pH 7.4, pMg 1.53, I 0.129 M, rating A
  - K' 1.33, T 298.15 K, pH 7.4, pMg 2.9, I 0.012 M, rating A
  - K' 0.485, T 298.15 K, pH 7.4, pMg 2.3, rating A
  - K' 0.526, T 298.15 K, pH 7.4, pMg 0.7, I 1.55 M, rating A
  - K' 0.538, T 298.15 K, pH 8.4, pMg 2.29, I 0.191 M, rating A
  - K' 0.758, T 298.15 K, pH 7.4, pMg 1.88, I 0.263 M, rating A
2 ADP(aq) = AMP(aq) + ATP(aq)
  Kleczkowski L.A.; Randall D.D.; J. Exp. Bot.; 42 537 (1991). Method: enzymatic assay and spectrophotometry. Buffer: Tricine (0.10 mol dm-3).
  - K' 0.37, T 298.15 K, pH 8, pMg 5.53, rating B
  - K' 0.92, T 298.15 K, pH 8, pMg 4.37, rating B
  - K' 1.28, T 298.15 K, pH 8, pMg 3.84, rating B
  - K' 1.06, T 298.15 K, pH 8, pMg 3.04, rating B
  - K' 0.92, T 298.15 K, pH 8, pMg 3, rating B
  - K' 0.34, T 298.15 K, pH 8, pMg 2.28, rating B
  - K' 0.3, T 298.15 K, pH 8, pMg 2.08, rating B
  - K' 0.52, T 298.15 K, pH 8, pMg 4.88, rating B
  - K' 1.14, T 298.15 K, pH 8, pMg 3.2, rating B
  - K' 0.67, T 298.15 K, pH 8, pMg 2.68, rating B
  - K' 0.46, T 298.15 K, pH 8, pMg 2.49, rating B
  - K' 0.32, T 298.15 K, pH 8, pMg 2.17, rating B
  - K' 0.34, T 298.15 K, pH 8, pMg 5.83, rating B
  - K' 0.49, T 298.15 K, pH 8, pMg 5.37, rating B
2 ADP(aq) = AMP(aq) + ATP(aq)
  Callaghan O.H.; Weber G.; Biochem. J.; 73 473 (1959). Method: chromatography. Buffer: Tris (0.020 mol dm-3) + HCl.
  - K' 0.42, T 303.15 K, pH 7.5, rating C
2 ADP(aq) = AMP(aq) + ATP(aq)
  91TEW/GOL2 Method: high-pressure liquid-chromatography.
  - K' 0.343, T 298.15 K, pH 8.31, pMg 3.29, rating A
  - K' 0.352, T 292.15 K, pH 8.46, pMg 3.29, rating A
  - K' 0.357, T 304.15 K, pH 8.16, pMg 3.29, rating A
  - K' 0.351, T 304.15 K, pH 8.34, pMg 3.29, rating A
  - K' 0.381, T 298.15 K, pH 8.34, pMg 2.62, rating A
  - K' 0.378, T 298.15 K, pH 8.54, pMg 2.62, rating A
  - K' 0.634, T 298.15 K, pH 8.33, pMg 1.11, rating A
  - K' 0.603, T 298.15 K, pH 8.53, pMg 1.11, rating A
  - K' 0.484, T 298.15 K, pH 8.5, pMg 2.13, rating A
  - K' 1.302, T 298.15 K, pH 8.32, pMg 1.4, rating A
  - K' 1.268, T 298.15 K, pH 8.5, pMg 1.4, rating A
  - K' 0.361, T 298.15 K, pH 8.54, pMg 3.71, rating A
  - K' 0.462, T 298.15 K, pH 8.68, pMg 3.71, rating A
  - K' 0.458, T 298.15 K, pH 8.87, pMg 3.72, rating A
  - K' 0.366, T 298.15 K, pH 7.79, pMg 3.67, rating A
  - K' 0.366, T 298.15 K, pH 6.04, pMg 3.67, rating A
  - K' 0.377, T 298.15 K, pH 6.67, pMg 3.67, rating A
  - K' 0.364, T 298.15 K, pH 6.77, pMg 3.77, rating A
  - K' 0.365, T 298.15 K, pH 7.41, pMg 3.77, rating A
  - K' 0.366, T 298.15 K, pH 7.45, pMg 3.77, rating A
  - K' 0.346, T 298.15 K, pH 8.54, pMg 3.29, rating A
  - K' 0.861, T 298.15 K, pH 8.28, pMg 1.61, rating A
  - K' 0.412, T 298.15 K, pH 8.67, pMg 3.71, rating A
  - K' 0.934, T 311.15 K, pH 6.83, pMg 1.61, rating A
  - K' 0.351, T 310.25 K, pH 7.98, pMg 3.29, rating A
  - K' 0.444, T 298.15 K, pH 8.73, pMg 3.71, rating A
  - K' 0.348, T 310.25 K, pH 8.13, pMg 3.29, rating A
  - K' 0.349, T 298.15 K, pH 8.4, pMg 3.71, rating A
  - K' 0.355, T 286.05 K, pH 8.68, pMg 3.29, rating A
  - K' 0.258, T 298.15 K, pH 8.56, pMg 0.62, rating A
  - K' 0.45, T 298.15 K, pH 8.57, pMg 3.71, rating A
  - K' 0.475, T 298.15 K, pH 8.3, pMg 2.13, rating A
  - K' 0.364, T 298.15 K, pH 7.93, pMg 3.67, rating A
  - K' 0.26, T 298.15 K, pH 8.4, pMg 0.61, rating A
  - K' 0.365, T 298.15 K, pH 6.88, pMg 3.77, rating A
  - K' 0.349, T 292.15 K, pH 8.67, pMg 3.29, rating A
  - K' 0.854, T 298.15 K, pH 8.51, pMg 1.61, rating A
  - K' 0.408, T 298.15 K, pH 8.49, pMg 3.71, rating A
  - K' 0.928, T 311.15 K, pH 7.04, pMg 1.61, rating A
  - K' 0.356, T 286.05 K, pH 8.85, pMg 3.29, rating A
2 ADP(aq) = AMP(aq) + ATP(aq)
  91TEW/GOL2 Method: calorimetry.
  - T 304.55 K, pH 8.2, pMg 3.53, rating A
  - T 310.25 K, pH 8.1, pMg 3.55, rating A
  - T 298.15 K, pH 8.37, pMg 3.58, rating A
2 ADP(aq) = AMP(aq) + ATP(aq)
  Kholodenko N.Ya.; Kartashov I.M.; Makarov A.D.; Biokhimiya (Moscow); 48 471 (1983). Method: paper chromatography. Buffer: Tris (0.05 mol dm-3) + HCl.
  - K' 0.8, T 297.15 K, pH 6.1, pMg 3, rating B
  - K' 0.55, T 297.15 K, pH 8, pMg 3, rating B
  - K' 0.7, T 297.15 K, pH 8, pMg 2.77, rating B
  - K' 0.84, T 297.15 K, pH 8, pMg 2.51, rating B
  - K' 0.4, T 297.15 K, pH 8, pMg 2.26, rating B
  - K' 0.25, T 297.15 K, pH 8, pMg 2.05, rating B
  - K' 0.99, T 297.15 K, pH 8, pMg 2.64, rating B
  - K' 0.64, T 297.15 K, pH 8, pMg 2.34, rating B
  - K' 0.52, T 297.15 K, pH 8, pMg 3.52, rating B
  - K' 0.67, T 297.15 K, pH 8, pMg 2.43, rating B
  - K' 0.27, T 297.15 K, pH 8, pMg 2.21, rating B
  - K' 0.57, T 297.15 K, pH 9, pMg 3, rating B
  - K' 0.42, T 297.15 K, pH 10.1, pMg 3, rating B
  - K' 0.57, T 297.15 K, pH 8, pMg 3, rating B
  - K' 0.6, T 297.15 K, pH 7, pMg 3, rating B
  - K' 0.24, T 297.15 K, pH 8, pMg 2, rating B
  - K' 0.46, T 297.15 K, pH 8, pMg 2.28, rating B
2 ADP(aq) = AMP(aq) + ATP(aq)
  Bomsel J.; Pradet A.; Biochim. Biophys. Acta; 162 230 (1968). Method: chromatography and radioactivity.
  - K' 0.5, T 298.15 K, rating D
2 ADP(aq) = AMP(aq) + ATP(aq)
  Atkinson M.R.; Burton R.M.; Morton R.K.; Biochem. J.; 78 813 (1961). Method: electrophoresis and enzymatic assay. Buffer: HCl + NaOH.
  - K' 0.48, T 298.15 K, pH 7, pMg 2, rating C
  - K' 0.28, T 298.15 K, pH 7, pMg 1.6, rating C
2 ADP(aq) = AMP(aq) + ATP(aq)
  Kamp G.; Juretschke H.-P.; Thiel U.; Englisch H.; J. Comp. Physiol. B; 165 143 (1995). Method: enzymatic analysis. Buffer: Tris (0.1 mol dm-3) + HCl.
  - K' 0.36, T 285.15 K, pH 7.3, rating C
2 ADP(aq) = AMP(aq) + ATP(aq)
  Eggleston L.V.; Hems R.; Biochem. J.; 52 156 (1952). Method: paper chromatography. Buffer: triethanolamine (0.02 mol dm-3) + HCl.
  - K' 0.444, T 298.15 K, pH 7.4, rating C
2 ADP(aq) = AMP(aq) + ATP(aq)
  Bowen W.J.; Kerwin T.D.; Arch. Biochem. Biophys.; 49 149 (1954). Method: enzymatic assay. Buffer: sodium succinate (0.04 mol dm-3).
  - K' 0.38, T 274.15 K, pH 6, rating C
  - K' 0.39, T 293.15 K, pH 6, rating C
  - K' 0.31, T 293.15 K, pH 6, pMg 3, rating C
  - K' 0.48, T 313.15 K, pH 6, rating C
2 ADP(aq) = AMP(aq) + ATP(aq)
  Horn A.; Husung R.; Schrvder M.; Bvrnig H.; Acta Biol. Med. Germ. 27 821 (1971). Method: paper chromatography and spectrophotometry. Buffer: triethanolamine (0.1 mol dm-3) + HCl.
  - K' 1.04, T 303.15 K, pH 7.6, pMg 2.4, rating B
  - K' 1.14, T 303.15 K, pH 7.6, pMg 2.4, rating B
  - K' 0.265, T 303.15 K, pH 7.6, pMg 1.4, rating B
  - K' 0.272, T 303.15 K, pH 7.6, pMg 1.4, rating B
  - K' 1.23, T 303.15 K, pH 7.9, pMg 2.61, rating B
  - K' 0.704, T 303.15 K, pH 7.5, pMg 2.27, rating B
  - K' 1.09, T 303.15 K, pH 7, pMg 2.61, rating B
  - K' 0.752, T 303.15 K, pH 7, pMg 2.27, rating B
  - K' 1.23, T 303.15 K, pH 6.06, pMg 2.61, rating B
  - K' 0.662, T 303.15 K, pH 5, pMg 2.61, rating B
  - K' 0.862, T 303.15 K, pH 5, pMg 2.27, rating B
  - K' 0.787, T 303.15 K, pH 4.9, pMg 2.27, rating B
  - K' 1.09, T 303.15 K, pH 7.6, pMg 2.4, rating B
  - K' 1.28, T 303.15 K, pH 7.5, pMg 2.61, rating B
  - K' 0.826, T 303.15 K, pH 5.57, pMg 2.27, rating B
  - K' 0.534, T 303.15 K, pH 7.6, pMg 2.3, rating B
  - K' 0.909, T 303.15 K, pH 6.06, pMg 2.61, rating B
  - K' 1.14, T 303.15 K, pH 7.5, pMg 2.61, rating B
  - K' 0.87, T 303.15 K, pH 6.04, pMg 2.27, rating B
  - K' 0.694, T 303.15 K, pH 6.5, pMg 2.27, rating B
  - K' 0.699, T 303.15 K, pH 7, pMg 2.27, rating B
  - K' 0.84, T 303.15 K, pH 5.49, pMg 2.61, rating B
  - K' 1.01, T 303.15 K, pH 7.6, pMg 2.7, rating B
  - K' 0.709, T 303.15 K, pH 5.6, pMg 2.61, rating B
  - K' 0.279, T 303.15 K, pH 7.6, pMg 1.4, rating B
  - K' 1.11, T 303.15 K, pH 6.56, pMg 2.61, rating B
  - K' 1.23, T 303.15 K, pH 8.2, pMg 2.61, rating B
  - K' 1.25, T 303.15 K, pH 7.9, pMg 2.61, rating B
  - K' 1.15, T 303.15 K, pH 7.5, pMg 2.61, rating B
  - K' 1.03, T 303.15 K, pH 7.6, pMg 2.52, rating B
2 ADP(aq) = AMP(aq) + ATP(aq)
  Blair J.McD.; Eur. J. Biochem.; 13 384 (1970). Method: anion exchange chromatography. Buffer: triethanolaminehydrochloride (0.01 mol dm-3) + tetramethylammonium hydroxide.
  - K' 0.333, T 298.15 K, pH 7.5, pMg 5, rating B
  - K' 0.567, T 298.15 K, pH 7.5, pMg 3.7, rating B
  - K' 1.226, T 298.15 K, pH 7.5, pMg 3.13, rating B
  - K' 0.9, T 298.15 K, pH 7.5, pMg 2.67, rating B
  - K' 0.833, T 298.15 K, pH 7.5, pMg 3.4, rating B
  - K' 1.167, T 298.15 K, pH 7.5, pMg 2.8, rating B
  - K' 0.6, T 298.15 K, pH 7.5, pMg 2.41, rating B
  - K' 1, T 298.15 K, pH 7.5, pMg 2.67, rating B
  - K' 0.543, T 298.15 K, pH 7.5, pMg 2.4, rating B
  - K' 0.433, T 298.15 K, pH 7.5, pMg 5, rating B
  - K' 1.342, T 298.15 K, pH 7.5, pMg 2.93, rating B
  - K' 0.637, T 298.15 K, pH 7.5, pMg 3.68, rating B
  - K' 1.367, T 298.15 K, pH 7.5, pMg 2.97, rating B
  - K' 0.847, T 298.15 K, pH 7.5, pMg 3.37, rating B
  - K' 1.153, T 298.15 K, pH 7.5, pMg 3.2, rating B
2 ADP(aq) = AMP(aq) + ATP(aq)
  Jebeleanu G.; Ty N.G.; Mantsch H.H.; Barzu O.; Niac G.; Abrudan I.; Proc. Natl. Acad. Sci. U.S.A.; 71 4630 (1974). Method: enzymatic assay and spectrophotometry. Buffer: Tris (0.050 mol dm-3) + HCl.
  - K' 0.55, T 298.15 K, pH 7.4, pMg 2.3, rating B
2 ADP(aq) = AMP(aq) + ATP(aq)
  Callaghan O.H.; Biochem. J.; 67 651 (1957). Method: chromatography. Buffer: 2-amino 2-hydroxymethylpropane-13 diol (0.075 mol dm-3).
  - K' 0.69, T 303.15 K, pH 6.12, rating C
  - K' 0.47, T 303.15 K, pH 6.81, rating C
  - K' 0.46, T 303.15 K, pH 7.5, rating C
  - K' 0.4, T 303.15 K, pH 7.88, rating C
2 ADP(aq) = AMP(aq) + ATP(aq)
  Rao B.D.N.; Cohn M.; Noda L.; J. Biol. Chem.; 253 1149 (1978). Method: NMR. Buffer: Hepes.
  - K' 2.6, T 277.15 K, pH 7, rating B
2 ADP(aq) = AMP(aq) + ATP(aq)
  Su S.; Russell P.J. Jr.; J. Biol. Chem.; 243 3826 (1968). Method: paper chromatography and spectrophotometry. Buffer: Tris (0.016 mol dm-3) + HCl.
  - K' 0.418, T 303.15 K, pH 6, pMg 1.49, rating C
  - K' 0.413, T 303.15 K, pH 7, pMg 1.8, rating C
  - K' 0.245, T 303.15 K, pH 7, pMg 1.49, rating C
  - K' 0.197, T 303.15 K, pH 10, pMg 1.49, rating C
  - K' 0.205, T 303.15 K, pH 9, pMg 1.49, rating C
  - K' 0.303, T 280.3 K, pH 7, pMg 1.49, rating C
  - K' 0.269, T 303.15 K, pH 7, pMg 1.49, rating C
  - K' 0.245, T 322.6 K, pH 7, pMg 1.49, rating C
  - K' 0.272, T 300.4 K, pH 7, pMg 1.49, rating C
  - K' 0.216, T 303.15 K, pH 7, pMg 1.19, rating C
  - K' 0.496, T 303.15 K, pH 5, pMg 1.49, rating C
  - K' 0.64, T 303.15 K, pH 7, pMg 2.09, rating C
  - K' 0.236, T 303.15 K, pH 8, pMg 1.49, rating C
2 ADP(aq) = AMP(aq) + ATP(aq)
  Bowen W.J.; Kerwin T.D.; Arch. Biochem. Biophys.; 64 278 (1956). Method: enzymatic assay. Buffer: sodium succinate (0.04 mol dm-3).
  - K' 0.37, T 293.15 K, pH 6, pMg 6, rating C
  - K' 0.36, T 293.15 K, pH 6, pMg 5, rating C
  - K' 0.96, T 293.15 K, pH 6, pMg 3.84, rating C
  - K' 1.24, T 293.15 K, pH 6, pMg 3.53, rating C
  - K' 1.09, T 293.15 K, pH 6, pMg 3.27, rating C
  - K' 0.47, T 293.15 K, pH 6, pMg 2.61, rating C
  - K' 0.76, T 293.15 K, pH 6, pMg 3, rating C
  - K' 0.52, T 293.15 K, pH 6, pMg 4, rating C
  - K' 0.68, T 293.15 K, pH 6, pMg 2.8, rating C
2 ADP(aq) = AMP(aq) + ATP(aq)
  Lawson J.W.R.; Guynn R.W.; Cornell N.; Veech R.L.; in "Gluconeogenesis: Its Regulation in Mammalian Species"; R.W. Hanson and M.A. Mehlman eds.; John Wiley and Sons New York (1976) pp. 481-512. Method: enzymatic assay; spectrophotometry. Buffer: phosphate (0.0095 M - 0.0097 mol dm-3).
  - K' 0.871, T 310.15 K, pH 6.98, pMg 3.44, I 0.25 M, rating A
  - K' 0.899, T 310.15 K, pH 6.99, pMg 3.6, I 0.25 M, rating A
  - K' 1.06, T 310.15 K, pH 6.99, pMg 3.08, I 0.25 M, rating A
  - K' 0.842, T 310.15 K, pH 6.99, pMg 2.71, I 0.25 M, rating A
  - K' 1.044, T 310.15 K, pH 6.99, pMg 3.18, I 0.25 M, rating A
  - K' 0.98, T 310.15 K, pH 6.91, pMg 2.97, I 0.25 M, rating A
  - K' 1.014, T 310.15 K, pH 6.99, pMg 3.36, I 0.25 M, rating A
  - K' 0.964, T 310.15 K, pH 6.89, pMg 2.96, I 0.25 M, rating A
  - K' 0.708, T 310.15 K, pH 6.99, pMg 4, I 0.25 M, rating A
  - K' 0.983, T 310.15 K, pH 6.91, pMg 2.97, I 0.25 M, rating A
  - K' 0.929, T 310.15 K, pH 6.97, pMg 3.42, I 0.25 M, rating A
  - K' 0.981, T 310.15 K, pH 6.97, pMg 3.42, I 0.25 M, rating A
  - K' 0.38, T 310.15 K, pH 6.99, pMg 2, I 0.25 M, rating A
  - K' 0.946, T 310.15 K, pH 6.98, pMg 3.43, I 0.25 M, rating A
  - K' 0.572, T 310.15 K, pH 6.99, pMg 2.35, I 0.25 M, rating A
  - K' 0.982, T 310.15 K, pH 6.9, pMg 2.97, I 0.25 M, rating A
ATP(aq) + ADP(aq) = adenosine 5'-tetraphosphate(aq) + AMP(aq)
  Kupriyanov V.V.; Ferretti J.A.; Balaban R.S.; Biochim. Biophys. Acta; 869 107 (1986). Method: NMR. Buffer: {Tris (0.10 mol dm-3) + HCl} and {triethanolamine (0.10 mol dm-3) + HCl}.
  - K' 0.1, T 303.15 K, pH 8, rating C